Relations of Homo sapiens HK2 in PhosphoSitePlus, through Pathway Commons

HK2 has its phosphorylation controlled by AKT1 [PMID 29985480, 31435020, 35668135]; PIM2 [PMID 29985480, 31435020, 35668135]; SRC [PMID 28054552].